A compound

[Properties]
* Formula: C6H6N4O4
* Exact mass: 198.0389
* Mol weight: 198.14

The compound described above: Nitrofurazone
KEGG compound C08042
Also called: 5-Nitro-2-furaldehyde semicarbazone

[Comment]
* Same as: D00862

[Cross-references]
* CAS: 59-87-0
* PubChem: 10242
* PDB-CCD: NFZ[PDBj]
* NIKKAJI: J1.921F
